Targeting hypoxia signalling for the treatment of ischaemic and inflammatory diseases
Targeting hypoxia signalling for the treatment of ischaemic and inflammatory diseases. Holger K. Eltzschig, et al. Nat Rev Drug Discov. ;13(11):852-869. PMC4259899, F1

Depicted here is the biochemical pathway of hypoxia-inducible factor (HIF) hydroxylation through a combination of α-ketoglutarate (αKG), molecular oxygen (O2), one or more of the prolyl hydroxylase (PHD) isoenzymes and the asparaginyl hydroxylase factor inhibiting HIF (FIH) in normoxia. In normoxia, the von Hippel–Lindau disease tumour suppressor protein (VHL)-containing E3 ubiquitin ligase recognizes the α-subunit of HIFs and targets the subunit for polyubiquitylation and subsequent degradation. Regulation of the E3 ligase is maintained by the covalent modification of the ubiquitin-like protein NEDD8. The functional E3 ligase requires the COP9 signalosome to bind NEDD8 to CUL2. When oxygen becomes limited (hypoxia), the α-subunit is no longer hydroxylated and becomes stabilized. In the nucleus, the α-subunit binds to the HIF1β subunit and the complex becomes transcriptionally active upon binding to the hypoxia-response element (HRE) consensus sequence on DNA. This binding results in the transcriptional activation of genetically controlled survival pathways, which are central to the regulation of inflammatory outcomes. HIF activation can be elicited pharmacologically using PHD inhibitors, thereby promoting normoxic HIF stabilization and concomitant alterations in gene expression. Similarly, targeting of cullin 2 (CUL2) neddylation (for example, inhibition of NEDD8-activating enzyme) results in CUL2 deneddylation and a loss of E3 ubiquitin ligase activity with concomitant stabilization of HIFα. CBP, CREB-binding protein; RBX, RING-box protein.

Candidate Mus musculus genes, from OCR of the figure and alias matching: Nedd8, Vhl, oh
